One subsystem of Recon3D, a genome-scale metabolic model of Homo sapiens, version 3.01: 316 reactions and 164 genes (part 2 of 4).

113. Formation of 1-Myristoylglycerophosphoethanolamine (C14:0 Pe) by Phospholipase A2, EC 3.1.1.4
   H2O + Phosphatidylethanolamine -> H+ + R Total 2 Position + 1-Myristoylglycerophosphoethanolamine (C14:0 Pe)  (cytosol)
   Genes: PLA2G6 or PLA2G2A or PLA2G6 or PLA2G3 or PLA2G4A or PLA2G12A or PLA2G5 or PLA2G2F or PLA2G4B or PLA2G4E
   Evidence: PMID 8171289
   Note: Hydrolysis of phosphatidylethanolamine by human pancreatic phospholipase A2.

114. Formation of 1-Hexadecenoylglycerophosphoethanolamine (C16:1 Pe, Delta 9) by Phospholipase A2, EC 3.1.1.4
   H2O + Phosphatidylethanolamine -> H+ + R Total 2 Position + 1-Hexadecenoylglycerophosphoethanolamine (C16:1 Pe, Delta 9)  (cytosol)
   Genes: PLA2G6 or PLA2G2A or PLA2G6 or PLA2G3 or PLA2G4A or PLA2G12A or PLA2G5 or PLA2G2F or PLA2G4B or PLA2G4E
   Evidence: PMID 8171289
   Note: Hydrolysis of phosphatidylethanolamine by human pancreatic phospholipase A2.

115. Formation of 1-Tridecanoylglycerophosphoethanolamine (C13:0 Pe) by Phospholipase A2, EC 3.1.1.4
   H2O + Phosphatidylethanolamine -> H+ + R Total 2 Position + 1-Tridecanoylglycerophosphoethanolamine (C13:0 Pe)  (cytosol)
   Genes: PLA2G6 or PLA2G2A or PLA2G6 or PLA2G3 or PLA2G4A or PLA2G12A or PLA2G5 or PLA2G2F or PLA2G4B or PLA2G4E
   Evidence: PMID 8171289
   Note: Hydrolysis of phosphatidylethanolamine by human pancreatic phospholipase A2.

116. Formation of 1-Pentadecanoylglycerophosphoethanolamine (C15:0 Pe) by Phospholipase A2, EC 3.1.1.4
   H2O + Phosphatidylethanolamine -> H+ + R Total 2 Position + 1-Pentadecanoylglycerophosphoethanolamine (C15:0 Pe)  (cytosol)
   Genes: PLA2G6 or PLA2G2A or PLA2G6 or PLA2G3 or PLA2G4A or PLA2G12A or PLA2G5 or PLA2G2F or PLA2G4B or PLA2G4E
   Evidence: PMID 8171289
   Note: Hydrolysis of phosphatidylethanolamine by human pancreatic phospholipase A2.

117. Formation of 1-Heptadecanoylglycerophosphoethanolamine (C17:0 Pe) by Phospholipase A2, EC 3.1.1.4
   H2O + Phosphatidylethanolamine -> H+ + R Total 2 Position + 1-Heptadecanoylglycerophosphoethanolamine (C17:0 Pe)  (cytosol)
   Genes: PLA2G6 or PLA2G2A or PLA2G6 or PLA2G3 or PLA2G4A or PLA2G12A or PLA2G5 or PLA2G2F or PLA2G4B or PLA2G4E
   Evidence: PMID 8171289
   Note: Hydrolysis of phosphatidylethanolamine by human pancreatic phospholipase A2.

118. Formation of 1-Linoleoylglycerophosphoethanolamine (Delta 9, 12) by Phospholipase A2, EC 3.1.1.4
   H2O + Phosphatidylethanolamine -> H+ + R Total 2 Position + 1-Linoleoylglycerophosphoethanolamine (Delta 9,12)  (cytosol)
   Genes: PLA2G6 or PLA2G2A or PLA2G6 or PLA2G3 or PLA2G4A or PLA2G12A or PLA2G5 or PLA2G2F or PLA2G4B or PLA2G4E
   Evidence: PMID 8171289
   Note: Hydrolysis of phosphatidylethanolamine by human pancreatic phospholipase A2.

119. Formation of Myelin Sheath
   1-Phosphatidyl-1D-Myo-Inositol + Phosphatidylcholine + Phosphatidylethanolamine + Cholesterol + Phosphatidylserine + Sulfatide Galactocerebroside + Sphingomyelin -> Myelin Sheath  (cytosol)

120. Phospholipase D, EC 3.1.4.4
   H2O + Phosphatidylethanolamine -> H+ + Ethanolamine + Phosphatidate-Ld-Pe-Pool  (cytosol)
   Genes: PLD1 or PLD3 or PLD2 or PLD4
   Evidence: PMID 1869526

121. Phosphatidate Phosphatase, EC 3.1.3.4
   H2O + Phosphatidate-Ld-Pe-Pool -> Orthophosphate + 1,2-Diacylglycerol-Ld-Pe-Pool  (cytosol)
   Genes: PLPP1 or LPIN2 or PLPPR2 or PLPPR4 or PLPPR3 or LPIN3 or LPIN1 or PLPP2 or PLPP5 or PLPP3 or PLPP4
   Evidence: PMID 8403799, 9370313

122. Ethanolaminephosphotransferase, EC 2.7.8.1
   Cytidine-5'-Diphosphate-Ethanolamine + 1,2-Diacylglycerol-Ld-Pe-Pool -> H+ + Cytidine 5'-Monophosphate + Phosphatidylethanolamine  (cytosol)
   Genes: CEPT1 or SELENOI
   Evidence: PMID 17132865

123. Phospholipase A2, EC 3.1.1.4
   H2O + Phosphatidylethanolamine -> H+ + 1-Acyl-Sn-Glycero-3-Phosphoethanolamine + Fatty-Acid-Ld-Pe-Pool  (cytosol)
   Genes: PLA2G10 or PLA2G3 or PLA2G4C or PLA2G4A or PLA2G2D or PLA2G12A or PLA2G5 or PLA2G12B or PLA2G2F or PLA2G4D or PLB1 or PLA2G4F or JMJD7-PLA2G4B or PLA2G1B or PLAAT3 or PLA2G6 or PLA2G2C or PLA2G4E or PLA2G2A or PLA2G2E or PLA2G4B

124. 1-Acylglycerophosphocholine O-Acyltransferase, EC 2.3.1.23
   H+ + Acyl Coenzyme A-Ld-Pe-Pool + 1-Acyl-Sn-Glycero-3-Phosphoethanolamine -> CoA + Phosphatidylethanolamine  (cytosol)
   Genes: LPCAT2 or LPCAT3 or LPCAT1 or LPCAT4
   KEGG R04480

125. S-Adenosyl-L-Methionine:Phosphatidylethanolamine N-Methyltransferase, EC 2.1.1.17
   S-Adenosyl-L-Methionine + Phosphatidylethanolamine -> 2 H+ + S-Adenosyl-L-Homocysteine + Pe-Nme-Ld-Pool  (cytosol)
   Genes: PEMT
   KEGG R02056

126. S-Adenosyl-L-Methionine:Phosphatidyl-N-Methylethanolamine N-Methyltransferase, EC 2.1.1.17
   S-Adenosyl-L-Methionine + Pe-Nme-Ld-Pool -> H+ + S-Adenosyl-L-Homocysteine + Phosphatidyl-N-Dimethylethanolamine  (cytosol)
   Genes: PEMT
   Evidence: PMID 12431977
   KEGG R03424

127. S-Adenosyl-L-Methionine:Phosphatidyl-N-Dimethylethanolamine N-Methyltransferase, EC 2.1.1.17
   S-Adenosyl-L-Methionine + Phosphatidyl-N-Dimethylethanolamine -> S-Adenosyl-L-Homocysteine + Phosphatidylcholine  (cytosol)
   Genes: PEMT
   Evidence: PMID 12431977
   KEGG R01320

128. S-Adenosyl-L-Methionine:Ethanolamine-Phosphate N-Methyltransferase, EC 2.1.1.103
   S-Adenosyl-L-Methionine + Ethanolamine Phosphate <-> H+ + S-Adenosyl-L-Homocysteine + N-Methylethanolaminium Phosphate  (cytosol)
   Evidence: PMID 2403362

129. Phospholipase A2, EC 3.1.1.4
   H2O + Phosphatidylcholine -> H+ + R Total 2 Position + 1-Acyl-Sn-Glycero-3-Phosphocholine  (cytosol)
   Genes: PLA2G6 or PLA2G2A or PLA2G6 or PLA2G3 or PLA2G4A or PLA2G12A or PLA2G5 or PLA2G2F or PLA2G4B or PLA2G4E
   Evidence: PMID 9272153, 9417066
   Note: phosphatidyl choline degradation NJ

130. Lysophospholipase
   H2O + 1-Acyl-Sn-Glycero-3-Phosphocholine -> H+ + R Total + Glycerophosphocholine  (cytosol)
   Genes: PLA2G4A or CLC or LGALS13
   Evidence: PMID 9430701
   Note: phosphatidyl choline degradation NJ

131. Glycerophosphocholine Phosphodiesterase, EC 3.1.4.2
   H2O + Glycerophosphocholine -> H+ + Choline + Glycerol 2-Phosphate  (cytosol)
   Genes: GPCPD1
   Evidence: PMID 182119, 3829393
   Note: It seems likely that glycerol 1:2-cyclic phosphate has not previously been reported as a metabolic product of glycerylphosphorylcholine and glycerylphosphorylethanolamine decomposition because of its extreme acid-lability. This means that it is quickly hydrolysed in acid protein-denaturing agents, such as trichloroacetic acid. In addition, we have established that in tissues there is an Mg2+-dependent phosphodiesterase that can rapidly open the ring and produce glycerophosphate.

132. Glycerophosphodiester Phosphodiesterase (Glycerophosphocholine), EC 3.1.4.46
   H2O + Glycerophosphocholine -> H+ + Choline + Glycerol 3-Phosphate  (cytosol)

133. Sn-Glycero-3-Phosphocholine Cholinephosphohydrolase, EC 3.1.4.38
   H2O + Glycerophosphocholine -> H+ + Choline Phosphate + Glycerol  (cytosol)
   Genes: ENPP6
   KEGG R02591

134. Acyl Coenzyme A:1-Acyl-Sn-Glycero-3-Phosphocholine O-Acyltransferase, EC 2.3.1.23
   1-Acyl-Sn-Glycero-3-Phosphocholine + Acyl Coenzyme A-Ld-Pc-Pool -> CoA + Phosphatidylcholine  (cytosol)
   Genes: LPCAT2 or LPCAT3 or LPCAT1 or LPCAT4
   KEGG R01318

135. Sphingomyelin Synthase, Formation of Sm (D18:1/14:0), EC 2.7.8.27
   Phosphatidylcholine + N-Acylsphingosine -> Diglyceride + Sm (D18:1/14:0), Sphingomyelin  (cytosol)
   Genes: SGMS1 or SGMS2
   Note: Sphingomyelins are synthesized by the transfer of phosphorylcholine from phosphatidylcholine to a ceramide in a reaction catalyzed by sphingomyelin synthase.

136. Diacylglycerol Phosphate Kinase (Homo Sapiens), EC 2.7.1.107
   ATP + Diglyceride <-> H+ + ADP + Phosphatidate  (cytosol)
   Genes: DGKI or DGKB or DGKZ or DGKH or DGKG or DGKB or DGKZ or DGKD or DGKA or DGKH or DGKE or DGKZ or DGKB or DGKD or DGKQ

137. Phospholipase D, EC 3.1.4.4
   H2O + Phosphatidylserine <-> H+ + Phosphatidate + L-Serine  (cytosol)
   Genes: PLD2
   Evidence: PMID 11182251

138. Diacylglycerol O-Acyltransferase, EC 2.3.1.20, 2.3.1.22
   Diglyceride + Acyl Coenzyme A-Ld-Tg3-Pool -> CoA + Triacylglycerol-Ld-Pool  (cytosol)
   Genes: DGAT2 or MOGAT3 or MOGAT1 or MOGAT2 or DGAT1
   Evidence: PMID 9789033

139. Triacylglycerol Lipase, EC 3.1.1.3
   H2O + Triacylglycerol-Ld-Pool -> Diglyceride + Fatty-Acid-Ld-Tg3-Pool  (cytosol)
   Genes: PNPLA4 or LIPE or PNPLA3 or LIPG or AADAC or DAGLA or DAGLB or PNLIPRP2 or LIPC or CEL or PNLIP or PNPLA2 or LIPF or PNLIPRP1 or PNLIPRP3
   Evidence: PMID 11812220, 15224187

140. Triacylglycerol Lipase, EC 3.1.1.3
   H2O + Diglyceride -> 1-Acylglycerol-Ld-Tg1-Pool + Fatty-Acid-Ld-Tg2-Pool  (cytosol)
   Genes: PNPLA4 or LIPE or PNPLA3 or LIPG or AADAC or DAGLA or DAGLB or PNLIPRP2 or LIPC or CEL or PNLIP or PNPLA2 or LIPF or PNLIPRP1 or PNLIPRP3
   Evidence: PMID 11812220, 15224187

141. HMR_7597
   O-Alkylglycerone Phosphate + Fatty-Acid-Ld-Tg2-Pool -> H2O + 1-Alkyl 2-Acylglycerol 3-Phosphate  (cytosol)

142. Acylglycerol Kinase, EC 2.7.1.94
   H2O + ATP + 1-Acylglycerol-Ld-Tg1-Pool -> H+ + ADP + Orthophosphate + Monoacylglycerol 2  (cytosol)
   Genes: AGK
   KEGG R02757

143. 1-Acylglycerol-3-Phosphate O-Acyltransferase, EC 2.3.1.51
   Orthophosphate + Monoacylglycerol 2 + Acyl Coenzyme A-Ld-Tg2-Pool -> CoA + Phosphatidate  (cytosol)
   Genes: ABHD5 or AGPAT4 or MBOAT2 or AGPAT5 or AGPAT3 or AGPAT2 or MBOAT1 or LCLAT1 or AGPAT1 or AGPAT1 or AGPAT1 or AGPAT1 or AGPAT1 or AGPAT1 or AGPAT1
   Evidence: PMID 16620771

144. Acylglycerol Lipase, EC 3.1.1.23
   H2O + 1-Acylglycerol-Ld-Tg1-Pool -> Glycerol + Fatty-Acid-Ld-Tg1-Pool  (cytosol)
   Genes: MGLL or ABHD12 or ABHD6
   Evidence: PMID 15272052, 8526865, 889853, 9341166

145. Sphingomyelin Synthase, Formation of Sm (D18:1/21:0), EC 2.7.8.27
   Phosphatidylcholine + N-Acylsphingosine -> Diglyceride + Sm (D18:1/21:0), Sphingomyelin  (cytosol)
   Genes: SGMS1 or SGMS2
   Note: Sphingomyelins are synthesized by the transfer of phosphorylcholine from phosphatidylcholine to a ceramide in a reaction catalyzed by sphingomyelin synthase.

146. Sphingomyelin Synthase, Formation of Sm (D18:1/22:1), EC 2.7.8.27
   Phosphatidylcholine + N-Acylsphingosine -> Diglyceride + Sm (D18:1/22:1), Sphingomyelin  (cytosol)
   Genes: SGMS1 or SGMS2
   Note: Sphingomyelins are synthesized by the transfer of phosphorylcholine from phosphatidylcholine to a ceramide in a reaction catalyzed by sphingomyelin synthase.

147. Sphingomyelin Synthase, Formation of Sm (D18:1/22:0), EC 2.7.8.27
   Phosphatidylcholine + N-Acylsphingosine -> Diglyceride + Sm (D18:1/22:0), Sphingomyelin  (cytosol)
   Genes: SGMS1 or SGMS2
   Note: Sphingomyelins are synthesized by the transfer of phosphorylcholine from phosphatidylcholine to a ceramide in a reaction catalyzed by sphingomyelin synthase.

148. Sphingomyelin Synthase, Formation of Sm (D18:1/23:0), EC 2.7.8.27
   Phosphatidylcholine + N-Acylsphingosine -> Diglyceride + Sm (D18:1/23:0), Sphingomyelin  (cytosol)
   Genes: SGMS1 or SGMS2
   Note: Sphingomyelins are synthesized by the transfer of phosphorylcholine from phosphatidylcholine to a ceramide in a reaction catalyzed by sphingomyelin synthase.

149. Sphingomyelin Synthase, Formation of Sm (D18:0/24:1), EC 2.7.8.27
   Phosphatidylcholine + N-Acylsphingosine -> Diglyceride + Sm (D18:0/24:1), Sphingomyelin  (cytosol)
   Genes: SGMS1 or SGMS2
   Note: Sphingomyelins are synthesized by the transfer of phosphorylcholine from phosphatidylcholine to a ceramide in a reaction catalyzed by sphingomyelin synthase.

150. Sphingomyelin Synthase, Formation of Sm (D18:0/24:0), EC 2.7.8.27
   Phosphatidylcholine + N-Acylsphingosine -> Diglyceride + Sm (D18:0/24:0), Sphingomyelin  (cytosol)
   Genes: SGMS1 or SGMS2
   Note: Sphingomyelins are synthesized by the transfer of phosphorylcholine from phosphatidylcholine to a ceramide in a reaction catalyzed by sphingomyelin synthase.

151. Sphingomyelin Synthase, Formation of Sm (D18:0/24:0), EC 2.7.8.27
   Phosphatidylcholine + N-Acylsphingosine -> Diglyceride + Sm (D18:0/25:0), Sphingomyelin  (cytosol)
   Genes: SGMS1 or SGMS2
   Note: Sphingomyelins are synthesized by the transfer of phosphorylcholine from phosphatidylcholine to a ceramide in a reaction catalyzed by sphingomyelin synthase.

152. Sphingomyelin Synthase, Formation of Sm (D18:1/15:0), EC 2.7.8.27
   Phosphatidylcholine + N-Acylsphingosine -> Diglyceride + Sm (D18:1/15:0), Sphingomyelin  (cytosol)
   Genes: SGMS1 or SGMS2
   Note: Sphingomyelins are synthesized by the transfer of phosphorylcholine from phosphatidylcholine to a ceramide in a reaction catalyzed by sphingomyelin synthase.

153. Sphingomyelin Synthase, Formation of Sm (D18:1/16:1), EC 2.7.8.27
   Phosphatidylcholine + N-Acylsphingosine -> Diglyceride + Sm (D18:1/16:1), Sphingomyelin  (cytosol)
   Genes: SGMS1 or SGMS2
   Note: Sphingomyelins are synthesized by the transfer of phosphorylcholine from phosphatidylcholine to a ceramide in a reaction catalyzed by sphingomyelin synthase.

154. Sphingomyelin Synthase, Formation of Sm (D18:1/16:0), EC 2.7.8.27
   Phosphatidylcholine + N-Acylsphingosine -> Diglyceride + Sm (D18:1/16:0), Sphingomyelin  (cytosol)
   Genes: SGMS1 or SGMS2
   Note: Sphingomyelins are synthesized by the transfer of phosphorylcholine from phosphatidylcholine to a ceramide in a reaction catalyzed by sphingomyelin synthase.

155. Sphingomyelin Synthase, Formation of Sm (D18:1/17:0), EC 2.7.8.27
   Phosphatidylcholine + N-Acylsphingosine -> Diglyceride + Sm (D18:1/17:0), Sphingomyelin  (cytosol)
   Genes: SGMS1 or SGMS2
   Note: Sphingomyelins are synthesized by the transfer of phosphorylcholine from phosphatidylcholine to a ceramide in a reaction catalyzed by sphingomyelin synthase.

156. Sphingomyelin Synthase, Formation of Sm (D18:1/18:0), EC 2.7.8.27
   Phosphatidylcholine + N-Acylsphingosine -> Diglyceride + Sm (D18:1/18:0), Sphingomyelin  (cytosol)
   Genes: SGMS1 or SGMS2
   Note: Sphingomyelins are synthesized by the transfer of phosphorylcholine from phosphatidylcholine to a ceramide in a reaction catalyzed by sphingomyelin synthase.

157. Sphingomyelin Synthase, Formation of Sm (D18:1/18:1), EC 2.7.8.27
   Phosphatidylcholine + N-Acylsphingosine -> Diglyceride + Sm (D18:1/18:1), Sphingomyelin  (cytosol)
   Genes: SGMS1 or SGMS2
   Note: Sphingomyelins are synthesized by the transfer of phosphorylcholine from phosphatidylcholine to a ceramide in a reaction catalyzed by sphingomyelin synthase.

158. Sphingomyelin Synthase, Formation of Sm (D18:1/20:1), EC 2.7.8.27
   Phosphatidylcholine + N-Acylsphingosine -> Diglyceride + Sm (D18:1/20:1), Sphingomyelin  (cytosol)
   Genes: SGMS1 or SGMS2
   Note: Sphingomyelins are synthesized by the transfer of phosphorylcholine from phosphatidylcholine to a ceramide in a reaction catalyzed by sphingomyelin synthase.

159. Sphingomyelin Synthase, Formation of Sm (D18:1/20:0), EC 2.7.8.27
   Phosphatidylcholine + N-Acylsphingosine -> Diglyceride + Sm (D18:1/20:0), Sphingomyelin  (cytosol)
   Genes: SGMS1 or SGMS2
   Note: Sphingomyelins are synthesized by the transfer of phosphorylcholine from phosphatidylcholine to a ceramide in a reaction catalyzed by sphingomyelin synthase.

160. Formation of 1-Myristoylglycerophosphocholine by Phospholipase A2, EC 3.1.1.4
   H2O + Phosphatidylcholine -> H+ + R Total 2 Position + 1-Myristoylglycerophosphocholine  (cytosol)
   Genes: PLA2G6 or PLA2G2A or PLA2G6 or PLA2G3 or PLA2G4A or PLA2G12A or PLA2G5 or PLA2G2F or PLA2G4B or PLA2G4E
   Evidence: PMID 19570538, 18220755
   Note: Lysophopshatidyl-choline (LPC) is derived from polar surface phosphatidylcholine (PC) of lipoproteins or from cell membrane-derived PC as a result of phospholipase A2 (PLA2) [8,9]. There is also a phospholipase A1 (PLA1), which is able to cleave the sn-1 ester bond [10]. Appreciable amounts of LPC are either formed in plasma by endothelial lipase [10] or by lecithin-cholesterol acyltransferase (LCAT) secreted from the liver to catalyse the transfer of fatty acids, preferentially linoleate which is in sn-2 position of phosphatidylcholine, to free cholesterol in plasma for the formation of chole

161. Formation of 1-Oleoylglycerophosphocholine (Delta 9) by Phospholipase A2, EC 3.1.1.4
   H2O + Phosphatidylcholine -> H+ + R Total 2 Position + 1-Oleoylglycerophosphocholine (Delta 9)  (cytosol)
   Genes: PLA2G6 or PLA2G2A or PLA2G6 or PLA2G3 or PLA2G4A or PLA2G12A or PLA2G5 or PLA2G2F or PLA2G4B or PLA2G4E
   Evidence: PMID 19570538, 18220755
   Note: Lysophopshatidyl-choline (LPC) is derived from polar surface phosphatidylcholine (PC) of lipoproteins or from cell membrane-derived PC as a result of phospholipase A2 (PLA2) [8,9]. There is also a phospholipase A1 (PLA1), which is able to cleave the sn-1 ester bond [10]. Appreciable amounts of LPC are either formed in plasma by endothelial lipase [10] or by lecithin-cholesterol acyltransferase (LCAT) secreted from the liver to catalyse the transfer of fatty acids, preferentially linoleate which is in sn-2 position of phosphatidylcholine, to free cholesterol in plasma for the formation of chole

162. Formation of 1-Palmitoleoylglycerophosphocholine (Delta 9) by Phospholipase A2, EC 3.1.1.4
   H2O + Phosphatidylcholine -> H+ + R Total 2 Position + 1-Palmitoleoylglycerophosphocholine (Delta 9)  (cytosol)
   Genes: PLA2G6 or PLA2G2A or PLA2G6 or PLA2G3 or PLA2G4A or PLA2G12A or PLA2G5 or PLA2G2F or PLA2G4B or PLA2G4E
   Evidence: PMID 19570538, 18220755
   Note: Lysophopshatidyl-choline (LPC) is derived from polar surface phosphatidylcholine (PC) of lipoproteins or from cell membrane-derived PC as a result of phospholipase A2 (PLA2) [8,9]. There is also a phospholipase A1 (PLA1), which is able to cleave the sn-1 ester bond [10]. Appreciable amounts of LPC are either formed in plasma by endothelial lipase [10] or by lecithin-cholesterol acyltransferase (LCAT) secreted from the liver to catalyse the transfer of fatty acids, preferentially linoleate which is in sn-2 position of phosphatidylcholine, to free cholesterol in plasma for the formation of chole

163. Formation of 1-Palmitoylglycerophosphocholine by Phospholipase A2, EC 3.1.1.4
   H2O + Phosphatidylcholine -> H+ + R Total 2 Position + 1-Palmitoylglycerophosphocholine  (cytosol)
   Genes: PLA2G6 or PLA2G2A or PLA2G6 or PLA2G3 or PLA2G4A or PLA2G12A or PLA2G5 or PLA2G2F or PLA2G4B or PLA2G4E
   Evidence: PMID 19570538, 18220755
   Note: Lysophopshatidyl-choline (LPC) is derived from polar surface phosphatidylcholine (PC) of lipoproteins or from cell membrane-derived PC as a result of phospholipase A2 (PLA2) [8,9]. There is also a phospholipase A1 (PLA1), which is able to cleave the sn-1 ester bond [10]. Appreciable amounts of LPC are either formed in plasma by endothelial lipase [10] or by lecithin-cholesterol acyltransferase (LCAT) secreted from the liver to catalyse the transfer of fatty acids, preferentially linoleate which is in sn-2 position of phosphatidylcholine, to free cholesterol in plasma for the formation of chole

164. Formation of 1-Stearoylglycerophosphocholine by Phospholipase A2, EC 3.1.1.4
   H2O + Phosphatidylcholine -> H+ + R Total 2 Position + 1-Stearoylglycerophosphocholine  (cytosol)
   Genes: PLA2G6 or PLA2G2A or PLA2G6 or PLA2G3 or PLA2G4A or PLA2G12A or PLA2G5 or PLA2G2F or PLA2G4B or PLA2G4E
   Evidence: PMID 19570538, 18220755
   Note: Lysophopshatidyl-choline (LPC) is derived from polar surface phosphatidylcholine (PC) of lipoproteins or from cell membrane-derived PC as a result of phospholipase A2 (PLA2) [8,9]. There is also a phospholipase A1 (PLA1), which is able to cleave the sn-1 ester bond [10]. Appreciable amounts of LPC are either formed in plasma by endothelial lipase [10] or by lecithin-cholesterol acyltransferase (LCAT) secreted from the liver to catalyse the transfer of fatty acids, preferentially linoleate which is in sn-2 position of phosphatidylcholine, to free cholesterol in plasma for the formation of chole

165. Formation of 2-Linoleoylglycerophosphocholine by Phospholipase A2, EC 3.1.1.4
   H2O + Phosphatidylcholine -> H+ + R Total 2 Position + 2-Linoleoylglycerophosphocholine  (cytosol)
   Genes: PLA2G6 or PLA2G2A or PLA2G6 or PLA2G3 or PLA2G4A or PLA2G12A or PLA2G5 or PLA2G2F or PLA2G4B or PLA2G4E
   Evidence: PMID 19570538, 18220755
   Note: Lysophopshatidyl-choline (LPC) is derived from polar surface phosphatidylcholine (PC) of lipoproteins or from cell membrane-derived PC as a result of phospholipase A2 (PLA2) [8,9]. There is also a phospholipase A1 (PLA1), which is able to cleave the sn-1 ester bond [10]. Appreciable amounts of LPC are either formed in plasma by endothelial lipase [10] or by lecithin-cholesterol acyltransferase (LCAT) secreted from the liver to catalyse the transfer of fatty acids, preferentially linoleate which is in sn-2 position of phosphatidylcholine, to free cholesterol in plasma for the formation of chole

166. Formation of 2-Oleoylglycerophosphocholine by Phospholipase A2, EC 3.1.1.4
   H2O + Phosphatidylcholine -> H+ + R Total 2 Position + 2-Oleoylglycerophosphocholine  (cytosol)
   Genes: PLA2G6 or PLA2G2A or PLA2G6 or PLA2G3 or PLA2G4A or PLA2G12A or PLA2G5 or PLA2G2F or PLA2G4B or PLA2G4E
   Evidence: PMID 19570538, 18220755
   Note: Lysophopshatidyl-choline (LPC) is derived from polar surface phosphatidylcholine (PC) of lipoproteins or from cell membrane-derived PC as a result of phospholipase A2 (PLA2) [8,9]. There is also a phospholipase A1 (PLA1), which is able to cleave the sn-1 ester bond [10]. Appreciable amounts of LPC are either formed in plasma by endothelial lipase [10] or by lecithin-cholesterol acyltransferase (LCAT) secreted from the liver to catalyse the transfer of fatty acids, preferentially linoleate which is in sn-2 position of phosphatidylcholine, to free cholesterol in plasma for the formation of chole

167. Formation of 2-Palmitoylglycerophosphocholine by Phospholipase A2, EC 3.1.1.4
   H2O + Phosphatidylcholine -> H+ + R Total 2 Position + 2-Palmitoylglycerophosphocholine  (cytosol)
   Genes: PLA2G6 or PLA2G2A or PLA2G6 or PLA2G3 or PLA2G4A or PLA2G12A or PLA2G5 or PLA2G2F or PLA2G4B or PLA2G4E
   Evidence: PMID 19570538, 18220755
   Note: Lysophopshatidyl-choline (LPC) is derived from polar surface phosphatidylcholine (PC) of lipoproteins or from cell membrane-derived PC as a result of phospholipase A2 (PLA2) [8,9]. There is also a phospholipase A1 (PLA1), which is able to cleave the sn-1 ester bond [10]. Appreciable amounts of LPC are either formed in plasma by endothelial lipase [10] or by lecithin-cholesterol acyltransferase (LCAT) secreted from the liver to catalyse the transfer of fatty acids, preferentially linoleate which is in sn-2 position of phosphatidylcholine, to free cholesterol in plasma for the formation of chole

168. Formation of 2-Stearoylglycerophosphocholine by Phospholipase A2, EC 3.1.1.4
   H2O + Phosphatidylcholine -> H+ + R Total 2 Position + 2-Stearoylglycerophosphocholine  (cytosol)
   Genes: PLA2G6 or PLA2G2A or PLA2G6 or PLA2G3 or PLA2G4A or PLA2G12A or PLA2G5 or PLA2G2F or PLA2G4B or PLA2G4E
   Evidence: PMID 19570538, 18220755
   Note: Lysophopshatidyl-choline (LPC) is derived from polar surface phosphatidylcholine (PC) of lipoproteins or from cell membrane-derived PC as a result of phospholipase A2 (PLA2) [8,9]. There is also a phospholipase A1 (PLA1), which is able to cleave the sn-1 ester bond [10]. Appreciable amounts of LPC are either formed in plasma by endothelial lipase [10] or by lecithin-cholesterol acyltransferase (LCAT) secreted from the liver to catalyse the transfer of fatty acids, preferentially linoleate which is in sn-2 position of phosphatidylcholine, to free cholesterol in plasma for the formation of chole

169. Formation of 1-Pentadecanoylglycerophosphocholine, Sn1-Lpc (15:0) by Phospholipase A2, EC 3.1.1.4
   H2O + Phosphatidylcholine -> H+ + R Total 2 Position + 1-Pentadecanoylglycerophosphocholine, Sn1-Lpc (15:0)  (cytosol)
   Genes: PLA2G6 or PLA2G2A or PLA2G6 or PLA2G3 or PLA2G4A or PLA2G12A or PLA2G5 or PLA2G2F or PLA2G4B or PLA2G4E
   Evidence: PMID 19570538, 18220755
   Note: Lysophopshatidyl-choline (LPC) is derived from polar surface phosphatidylcholine (PC) of lipoproteins or from cell membrane-derived PC as a result of phospholipase A2 (PLA2) [8,9]. There is also a phospholipase A1 (PLA1), which is able to cleave the sn-1 ester bond [10]. Appreciable amounts of LPC are either formed in plasma by endothelial lipase [10] or by lecithin-cholesterol acyltransferase (LCAT) secreted from the liver to catalyse the transfer of fatty acids, preferentially linoleate which is in sn-2 position of phosphatidylcholine, to free cholesterol in plasma for the formation of chole

170. Formation of 1-Arachidonoyl-Glycero-3-Phosphocholine by Phospholipase A2, EC 3.1.1.4
   H2O + Phosphatidylcholine -> H+ + R Total 2 Position + 1-Arachidonoyl-Glycero-3-Phosphocholine  (cytosol)
   Genes: PLA2G6 or PLA2G2A or PLA2G6 or PLA2G3 or PLA2G4A or PLA2G12A or PLA2G5 or PLA2G2F or PLA2G4B or PLA2G4E
   Evidence: PMID 19570538, 18220755
   Note: Lysophopshatidyl-choline (LPC) is derived from polar surface phosphatidylcholine (PC) of lipoproteins or from cell membrane-derived PC as a result of phospholipase A2 (PLA2) [8,9]. There is also a phospholipase A1 (PLA1), which is able to cleave the sn-1 ester bond [10]. Appreciable amounts of LPC are either formed in plasma by endothelial lipase [10] or by lecithin-cholesterol acyltransferase (LCAT) secreted from the liver to catalyse the transfer of fatty acids, preferentially linoleate which is in sn-2 position of phosphatidylcholine, to free cholesterol in plasma for the formation of chole

171. Formation of 1-Octadeca-Trienoylglycerophosphocholine, Sn1-Lpc (18:3, Delta 9, 12, 15) by Phospholipase A2, EC 3.1.1.4
   H2O + Phosphatidylcholine -> H+ + R Total 2 Position + 1-Octadeca-Trienoylglycerophosphocholine, Sn1-Lpc (18:3, Delta 9, 12, 15)  (cytosol)
   Genes: PLA2G6 or PLA2G2A or PLA2G6 or PLA2G3 or PLA2G4A or PLA2G12A or PLA2G5 or PLA2G2F or PLA2G4B or PLA2G4E
   Evidence: PMID 19570538, 18220755
   Note: Lysophopshatidyl-choline (LPC) is derived from polar surface phosphatidylcholine (PC) of lipoproteins or from cell membrane-derived PC as a result of phospholipase A2 (PLA2) [8,9]. There is also a phospholipase A1 (PLA1), which is able to cleave the sn-1 ester bond [10]. Appreciable amounts of LPC are either formed in plasma by endothelial lipase [10] or by lecithin-cholesterol acyltransferase (LCAT) secreted from the liver to catalyse the transfer of fatty acids, preferentially linoleate which is in sn-2 position of phosphatidylcholine, to free cholesterol in plasma for the formation of chole

172. Formation of 1-Octadeca-Trienoylglycerophosphocholine, Sn1-Lpc (18:3, Delta 6, 9, 12) by Phospholipase A2, EC 3.1.1.4
   H2O + Phosphatidylcholine -> H+ + R Total 2 Position + 1-Octadeca-Trienoylglycerophosphocholine, Sn1-Lpc (18:3, Delta 6, 9, 12)  (cytosol)
   Genes: PLA2G6 or PLA2G2A or PLA2G6 or PLA2G3 or PLA2G4A or PLA2G12A or PLA2G5 or PLA2G2F or PLA2G4B or PLA2G4E
   Evidence: PMID 19570538, 18220755
   Note: Lysophopshatidyl-choline (LPC) is derived from polar surface phosphatidylcholine (PC) of lipoproteins or from cell membrane-derived PC as a result of phospholipase A2 (PLA2) [8,9]. There is also a phospholipase A1 (PLA1), which is able to cleave the sn-1 ester bond [10]. Appreciable amounts of LPC are either formed in plasma by endothelial lipase [10] or by lecithin-cholesterol acyltransferase (LCAT) secreted from the liver to catalyse the transfer of fatty acids, preferentially linoleate which is in sn-2 position of phosphatidylcholine, to free cholesterol in plasma for the formation of chole

173. Formation of 1-NoNADecanoylglycerophosphocholine, Sn1-Lpc (19:0) by Phospholipase A2, EC 3.1.1.4
   H2O + Phosphatidylcholine -> H+ + R Total 2 Position + 1-Nonadecanoylglycerophosphocholine, Sn1-Lpc (19:0)  (cytosol)
   Genes: PLA2G6 or PLA2G2A or PLA2G6 or PLA2G3 or PLA2G4A or PLA2G12A or PLA2G5 or PLA2G2F or PLA2G4B or PLA2G4E
   Evidence: PMID 19570538, 18220755
   Note: Lysophopshatidyl-choline (LPC) is derived from polar surface phosphatidylcholine (PC) of lipoproteins or from cell membrane-derived PC as a result of phospholipase A2 (PLA2) [8,9]. There is also a phospholipase A1 (PLA1), which is able to cleave the sn-1 ester bond [10]. Appreciable amounts of LPC are either formed in plasma by endothelial lipase [10] or by lecithin-cholesterol acyltransferase (LCAT) secreted from the liver to catalyse the transfer of fatty acids, preferentially linoleate which is in sn-2 position of phosphatidylcholine, to free cholesterol in plasma for the formation of chole

174. Formation of 1-Eicosenoylglycerophosphocholine (Delta 11) , Sn1-Lpc (20:1) by Phospholipase A2, EC 3.1.1.4
   H2O + Phosphatidylcholine -> H+ + R Total 2 Position + 1-Eicosenoylglycerophosphocholine (Delta 11) ,Sn1-Lpc (20:1)  (cytosol)
   Genes: PLA2G6 or PLA2G2A or PLA2G6 or PLA2G3 or PLA2G4A or PLA2G12A or PLA2G5 or PLA2G2F or PLA2G4B or PLA2G4E
   Evidence: PMID 19570538, 18220755
   Note: Lysophopshatidyl-choline (LPC) is derived from polar surface phosphatidylcholine (PC) of lipoproteins or from cell membrane-derived PC as a result of phospholipase A2 (PLA2) [8,9]. There is also a phospholipase A1 (PLA1), which is able to cleave the sn-1 ester bond [10]. Appreciable amounts of LPC are either formed in plasma by endothelial lipase [10] or by lecithin-cholesterol acyltransferase (LCAT) secreted from the liver to catalyse the transfer of fatty acids, preferentially linoleate which is in sn-2 position of phosphatidylcholine, to free cholesterol in plasma for the formation of chole

Subsystem: Glycerophospholipid metabolism